Caption: Smoking-induced activation of β-ARs and carcinogenesis. 4-(methylnitrosamino)-1-(3-pyridyl)-1-butanone (NNK), a potent tobacco-specific nitrosamine present in cigarette, smoke can activate β-ARs on cell membrane. This activation triggers a cascade of pro-carcinogenic events including increased cell proliferation through upregulating cytosolic phospholipase A2 (cPLA2) and cyclooxygenase-2 (COX-2) protein expression, which subsequently stimulates the release of prostaglandin E2 (PGE2). This inflammatory mediator promotes tumor growth by enhancing cell survival, angiogenesis and immune evasion, thereby establishing a direct mechanistic link between tobacco exposure and CRC through β-AR-mediated signaling pathways
Paper: Pharmacological interventions targeting β-adrenoceptors in colorectal cancer: an evolving paradigm. Aya Ghosn, et al. Inflammopharmacology. 2025 Sep 15;33(10). PMC12552305, F5
Pathway figure: Smoking-induced activation of Beta-ARs and carcinogenesis
